NAD+ + 3-Methoxy-4-hydroxy-phenyl-acetaldehyde + H2O = NADH + Homovanillic acid ( Tyrosine metabolism )
Source: INOH, through Pathway Commons. Organism: Homo sapiens.
These relations were computed from reaction records, so a cited paper may support only one of the underlying steps. Where INOH names a whole class, such as kinases, every member is listed, tested or not.

Binary relations derived from the pathway's reactions:
Each of (4-hydroxy-3-methoxyphenyl)acetaldehyde, homovanillic acid is consumed under control of ALDH1A3, ALDH3A1, ALDH3B1, ALDH3B2 [PMID 6422947, 9732974].
(4-hydroxy-3-methoxyphenyl)acetaldehyde is used to produce homovanillic acid [PMID 1898068, 6422947, 9732974, 17379813, 18621017].
homovanillic acid is used to produce (4-hydroxy-3-methoxyphenyl)acetaldehyde [PMID 1898068, 6422947, 9732974, 17379813, 18621017].
Each of ALDH1A3, ALDH3A1, ALDH3B1, ALDH3B2 controls production of (4-hydroxy-3-methoxyphenyl)acetaldehyde, homovanillic acid [PMID 6422947, 9732974].

Genes (4): ALDH1A3, ALDH3A1, ALDH3B1, ALDH3B2
Small molecules (2): (4-hydroxy-3-methoxyphenyl)acetaldehyde; homovanillic acid